Reaction: hydrogencarbonate [side 1] + glutathione [side 1] + prostaglandin A2 [side 2] = hydrogencarbonate [side 2] + glutathione [side 2] + prostaglandin A2 [side 1]
Mass and charge balanced. Transport between compartments.
Compounds:
- hydrogencarbonate (MNXM1094693; chebi:17544), CHO3, charge -1, SMILES [H]OC(=O)[O-]
- glutathione (MNXM490899; chebi:57925), C10H16N3O6S, charge -1, SMILES [NH3+][C@@H](CCC(=O)N[C@@H](CS)C(=O)NCC(=O)[O-])C(=O)[O-]
- prostaglandin A2 (MNXM7702; chebi:133370), C20H29O4, charge -1, SMILES CCCCC[C@H](O)/C=C/[C@H]1C=CC(=O)[C@@H]1C/C=C\CCCC(=O)[O-]

The same reaction in each source database:
- BiGG: Reduced glutathione [extracellular] + Bicarbonate [extracellular] + Prostaglandin A2 [cytosol] = Reduced glutathione [cytosol] + Bicarbonate [cytosol] + Prostaglandin A2 [extracellular]

Names: Resistance-Nodulation-Cell Division (RND)
EC numbers: 2.A.60.1.2
Source identifiers: BiGG r2320
MetaNetX MNXR106217
